Cadmium (part 19 of 30)
Mus musculus, Comparative Toxicogenomics Database, MeSH D002104

- [Cadmium Chloride results in increased abundance of Cadmium] which results in decreased expression of RAB11FIP5 mRNA (PMID 37236586)
- [Cadmium Chloride results in increased abundance of Cadmium] which results in decreased expression of RAB12 mRNA (PMID 37236586)
- [Cadmium Chloride results in increased abundance of Cadmium] which results in increased expression of RAB17 mRNA (PMID 37236586)
- [Cadmium Chloride results in increased abundance of Cadmium] which results in increased expression of RAB1B mRNA (PMID 37236586)
- [Cadmium Chloride results in increased abundance of Cadmium] which results in decreased expression of RAB21 mRNA (PMID 37236586)
- [Cadmium Chloride results in increased abundance of Cadmium] which results in increased expression of RAB24 mRNA (PMID 37236586)
- [Cadmium Chloride results in increased abundance of Cadmium] which results in decreased expression of RAB27A mRNA (PMID 37325564)
- [Cadmium Chloride results in increased abundance of Cadmium] which results in increased expression of RAB28 mRNA (PMID 37236586)
- [Cadmium Chloride results in increased abundance of Cadmium] which results in decreased expression of RAB29 mRNA (PMID 37325564)
- [Cadmium Chloride results in increased abundance of Cadmium] which results in decreased expression of RAB30 mRNA (PMID 37236586)
- [Cadmium Chloride results in increased abundance of Cadmium] which results in decreased expression of RAB33B mRNA (PMID 37236586)
- [Cadmium Chloride results in increased abundance of Cadmium] which results in decreased expression of RAB35 mRNA (PMID 37236586)
- [Cadmium Chloride results in increased abundance of Cadmium] which results in decreased expression of RAB36 mRNA (PMID 37236586)
- [Cadmium Chloride results in increased abundance of Cadmium] which results in increased expression of RAB3C mRNA (PMID 28111341)
- [Cadmium Chloride results in increased abundance of Cadmium] which results in increased expression of RAB3D mRNA (PMID 37236586)
- [Cadmium Chloride results in increased abundance of Cadmium] which affects the expression of RAB3GAP1 mRNA (PMID 37236586)
- TFE3 protein affects the reaction [Cadmium results in increased expression of RAB5A mRNA] (PMID 30324847)
- [Cadmium Chloride results in increased abundance of Cadmium] which results in decreased expression of RAB5C mRNA (PMID 28111341)
- [Cadmium Chloride results in increased abundance of Cadmium] which results in decreased expression of RAB6B mRNA (PMID 37325564)
- [Cadmium Chloride results in increased abundance of Cadmium] which results in decreased expression of RAB7 protein (PMID 31862506)
- [Cadmium Chloride results in increased abundance of Cadmium] which results in increased expression of RAB7 mRNA (PMID 28111341)
- TFE3 protein affects the reaction [Cadmium results in increased expression of RAB7 mRNA] (PMID 30324847)
- [Cadmium Chloride results in increased abundance of Cadmium] which results in decreased expression of RAB9 mRNA (PMID 37236586)
- [Cadmium Chloride results in increased abundance of Cadmium] which results in decreased expression of RABAC1 mRNA (PMID 37236586)
- [Cadmium Chloride results in increased abundance of Cadmium] which results in increased expression of RABGAP1L mRNA (PMID 37236586)
- [Cadmium Chloride results in increased abundance of Cadmium] which results in decreased expression of RABGEF1 mRNA (PMID 37236586)
- [Cadmium Chloride results in increased abundance of Cadmium] which results in decreased expression of RABL3 mRNA (PMID 37236586)
- [Cadmium Chloride results in increased abundance of Cadmium] which results in decreased expression of RAD21 mRNA (PMID 37236586)
- [Cadmium Chloride results in increased abundance of Cadmium] which affects the expression of RAD23A mRNA (PMID 28111341)
- [Arsenic co-treated with Cadmium co-treated with Lead] results in decreased expression of RAD51C mRNA (PMID 31769258)
- [Arsenic co-treated with Cadmium co-treated with Lead] results in decreased expression of RAD51C protein (PMID 31769258)
- [Cadmium Chloride results in increased abundance of Cadmium] which results in decreased expression of RAD54L2 mRNA (PMID 37236586)
- [Cadmium Chloride results in increased abundance of Cadmium] which results in decreased expression of RAD9B mRNA (PMID 37236586)
- [Cadmium Chloride results in increased abundance of Cadmium] which results in decreased expression of RAET1D mRNA (PMID 37236586)
- [Cadmium co-treated with Carbon Tetrachloride] affects the phosphorylation of RAF protein (PMID 33866181)
- [Cadmium Chloride results in increased abundance of Cadmium] which results in increased expression of RAF1 mRNA (PMID 28111341)
- [Cadmium Chloride results in increased abundance of Cadmium] which results in increased expression of RALA mRNA (PMID 37236586)
- [Cadmium Chloride results in increased abundance of Cadmium] which results in increased expression of RALGAPA2 mRNA (PMID 37236586)
- [Cadmium Chloride results in increased abundance of Cadmium] which results in increased expression of RALGPS1 mRNA (PMID 28111341, 37236586)
- [Cadmium Chloride results in increased abundance of Cadmium] which results in increased expression of RAMP1 mRNA (PMID 37236586)
- [Cadmium Chloride results in increased abundance of Cadmium] which results in decreased expression of RANBP1 mRNA (PMID 37236586)
- [Cadmium Chloride results in increased abundance of Cadmium] which results in decreased expression of RANBP2 mRNA (PMID 37236586)
- [Cadmium Chloride results in increased abundance of Cadmium] which affects the expression of RANBP9 mRNA (PMID 37236586)
- [Cadmium Chloride results in increased abundance of Cadmium] which affects the expression of RANGAP1 mRNA (PMID 28111341)
- [Cadmium Chloride results in increased abundance of Cadmium] which results in increased expression of RAP1GAP2 mRNA (PMID 37236586)
- [Cadmium Chloride results in increased abundance of Cadmium] which results in increased expression of RAPGEF1 mRNA (PMID 37236586)
- [Cadmium Chloride results in increased abundance of Cadmium] which results in decreased expression of RAPGEF6 mRNA (PMID 37236586)
- [Cadmium Chloride results in increased abundance of Cadmium] which results in increased expression of RAPH1 mRNA (PMID 37236586)
- [Cadmium Chloride results in increased abundance of Cadmium] which results in decreased expression of RARA mRNA (PMID 28111341)
- [Cadmium Chloride results in increased abundance of Cadmium] which results in increased expression of RARG mRNA (PMID 37236586)
- [Cadmium Chloride results in increased abundance of Cadmium] which results in decreased expression of RARS2 mRNA (PMID 37236586)
- [Cadmium Chloride results in increased abundance of Cadmium] which results in decreased expression of RASA2 mRNA (PMID 37236586)
- [Cadmium Chloride results in increased abundance of Cadmium] which results in increased expression of RASA4 mRNA (PMID 37236586)
- [Cadmium Chloride results in increased abundance of Cadmium] which results in decreased expression of RASAL2 mRNA (PMID 37236586)
- [Tetradecanoylphorbol Acetate co-treated with [Cadmium Chloride results in increased abundance of Cadmium]] affects the expression of RASAL3 mRNA (PMID 31904401)
- [Cadmium Chloride results in increased abundance of Cadmium] which results in decreased expression of RASGEF1B mRNA (PMID 37325564)
- [Cadmium Chloride results in increased abundance of Cadmium] which results in increased expression of RASIP1 mRNA (PMID 37236586)
- [Cadmium Chloride results in increased abundance of Cadmium] which results in increased expression of RASL11B mRNA (PMID 37236586)
- [Cadmium Chloride results in increased abundance of Cadmium] which results in decreased expression of RASSF1 mRNA (PMID 37236586)
- [Cadmium Chloride results in increased abundance of Cadmium] which results in increased expression of RASSF5 mRNA (PMID 28111341)
- [Cadmium Chloride results in increased abundance of Cadmium] which results in increased expression of RASSF6 mRNA (PMID 37236586)
- [Cadmium Chloride results in increased abundance of Cadmium] which results in increased expression of RASSF7 mRNA (PMID 37236586)
- [Cadmium Chloride results in increased abundance of Cadmium] which results in decreased expression of RB1 mRNA (PMID 37236586)
- [Cadmium Chloride results in increased abundance of Cadmium] which results in increased expression of RBBP7 mRNA (PMID 37325564)
- [Cadmium Chloride results in increased abundance of Cadmium] which affects the expression of RBBP8 mRNA (PMID 37236586)
- [Cadmium Chloride results in increased abundance of Cadmium] which results in increased expression of RBBP9 mRNA (PMID 37325564)
- [Cadmium Chloride results in increased abundance of Cadmium] which results in increased expression of RBCK1 mRNA (PMID 37236586)
- [Cadmium Chloride results in increased abundance of Cadmium] which results in decreased expression of RBFOX2 mRNA (PMID 37236586)
- [Cadmium Chloride results in increased abundance of Cadmium] which results in increased expression of RBL2 mRNA (PMID 28111341, 37236586)
- [Cadmium Chloride results in increased abundance of Cadmium] which results in decreased expression of RBM15 mRNA (PMID 37236586)
- [Cadmium Chloride results in increased abundance of Cadmium] which results in increased expression of RBM25 mRNA (PMID 37236586)
- [Cadmium Chloride results in increased abundance of Cadmium] which results in increased expression of RBM3 mRNA (PMID 37325564)
- [Cadmium Chloride results in increased abundance of Cadmium] which results in increased expression of RBM34 mRNA (PMID 37325564)
- [Cadmium Chloride results in increased abundance of Cadmium] which results in decreased expression of RBM42 mRNA (PMID 37236586)
- [Cadmium Chloride results in increased abundance of Cadmium] which results in decreased expression of RBM45 mRNA (PMID 37236586)
- [Cadmium Chloride results in increased abundance of Cadmium] which results in decreased expression of RBM46 mRNA (PMID 37236586)
- [Cadmium Chloride results in increased abundance of Cadmium] which results in decreased expression of RBM5 mRNA (PMID 37325564)
- [Cadmium Chloride results in increased abundance of Cadmium] which results in increased expression of RBM6 mRNA (PMID 28111341)
- [Cadmium Chloride results in increased abundance of Cadmium] which results in decreased expression of RBM7 mRNA (PMID 37236586)
- [Cadmium Chloride results in increased abundance of Cadmium] which results in increased expression of RBMX mRNA (PMID 37236586)
- [Cadmium Chloride results in increased abundance of Cadmium] which results in increased expression of RBP2 mRNA (PMID 37325564)
- [Cadmium Chloride results in increased abundance of Cadmium] which results in decreased expression of RBP4 protein (PMID 32935165)
- [Cadmium Chloride results in increased abundance of Cadmium] which results in decreased expression of RBPJ mRNA (PMID 37236586)
- [Cadmium Chloride results in increased abundance of Cadmium] which results in decreased expression of RBPMS mRNA (PMID 37236586)
- [Cadmium Chloride results in increased abundance of Cadmium] which results in decreased expression of RCAN1 mRNA (PMID 37325564)
- [Cadmium Chloride results in increased abundance of Cadmium] which results in decreased expression of RCAN2 mRNA (PMID 37325564)
- [Cadmium Chloride results in increased abundance of Cadmium] which results in decreased expression of RCAN3 mRNA (PMID 37236586)
- [Cadmium Chloride results in increased abundance of Cadmium] which results in decreased expression of RCBTB1 mRNA (PMID 37236586)
- [Cadmium Chloride results in increased abundance of Cadmium] which results in increased expression of RCBTB2 mRNA (PMID 37236586)
- [Cadmium Chloride results in increased abundance of Cadmium] which results in decreased expression of RCC1 mRNA (PMID 37236586)
- [Cadmium Chloride results in increased abundance of Cadmium] which results in decreased expression of RCC2 mRNA (PMID 37236586)
- [Cadmium Chloride results in increased abundance of Cadmium] which results in decreased expression of RCHY1 mRNA (PMID 37236586)
- [Cadmium Chloride results in increased abundance of Cadmium] which results in decreased expression of RCL1 mRNA (PMID 37236586)
- [Cadmium Chloride results in increased abundance of Cadmium] which results in decreased expression of RCN3 mRNA (PMID 37325564)
- [Cadmium Chloride results in increased abundance of Cadmium] which results in decreased expression of RCOR1 mRNA (PMID 37236586)
- [Cadmium Chloride results in increased abundance of Cadmium] which results in decreased expression of RCSD1 mRNA (PMID 37325564)
- [Cadmium Chloride results in increased abundance of Cadmium] which results in increased expression of RD3 mRNA (PMID 37236586)
- [Cadmium Chloride results in increased abundance of Cadmium] which results in decreased expression of RDM1 mRNA (PMID 37325564)
- [Cadmium Chloride results in increased abundance of Cadmium] which results in increased expression of REEP2 mRNA (PMID 28111341)
- [Cadmium Chloride results in increased abundance of Cadmium] which results in decreased expression of REEP3 mRNA (PMID 37236586)
- [Cadmium Chloride results in increased abundance of Cadmium] which results in increased expression of REEP6 mRNA (PMID 28111341)
- [Cadmium Chloride results in increased abundance of Cadmium] which affects the localization of RELA protein (PMID 32917723)
- [Cadmium Chloride results in increased abundance of Cadmium] which results in increased phosphorylation of RELA protein (PMID 37022104)
- [Copper co-treated with Lead co-treated with Cadmium co-treated with Zinc co-treated with Mercury co-treated with Chromium co-treated with Manganese co-treated with Nickel] results in increased expression of RELA protein (PMID 28035397)
- Polystyrenes inhibits the reaction [[Cadmium Chloride results in increased abundance of Cadmium] which results in increased phosphorylation of RELA protein] (PMID 37022104)
- [Cadmium Chloride results in increased abundance of Cadmium] which results in increased expression of RELN mRNA (PMID 36114956)
- [Cadmium Chloride results in increased abundance of Cadmium] which results in increased expression of RELT mRNA (PMID 37325564)
- [Cadmium Chloride results in increased abundance of Cadmium] which results in decreased expression of REPS1 mRNA (PMID 37236586)
- [Tetradecanoylphorbol Acetate co-treated with [Cadmium Chloride results in increased abundance of Cadmium]] affects the expression of RESP18 mRNA (PMID 31904401)
- [Cadmium Chloride results in increased abundance of Cadmium] which affects the expression of RETREG1 mRNA (PMID 37236586)
- [Cadmium Chloride results in increased abundance of Cadmium] which results in increased expression of RETREG1 mRNA (PMID 37325564)
- [Cadmium Chloride results in increased abundance of Cadmium] which results in increased expression of RETREG3 mRNA (PMID 28111341)
- [Cadmium Chloride results in increased abundance of Cadmium] which results in increased expression of REV1 mRNA (PMID 37236586)
- [Cadmium Chloride results in increased abundance of Cadmium] which results in increased expression of REX2 mRNA (PMID 28111341)
- [Cadmium Chloride results in increased abundance of Cadmium] which results in decreased expression of REXO4 mRNA (PMID 37236586)
- [Cadmium Chloride results in increased abundance of Cadmium] which results in increased expression of RFESD mRNA (PMID 37236586)
- [Cadmium Chloride results in increased abundance of Cadmium] which affects the expression of RFFL mRNA (PMID 28111341)
- [Cadmium Chloride results in increased abundance of Cadmium] which results in increased expression of RFK mRNA (PMID 28111341)
- [Cadmium Chloride results in increased abundance of Cadmium] which results in increased expression of RFNG mRNA (PMID 37236586)
- [Cadmium Chloride results in increased abundance of Cadmium] which results in increased expression of RFT1 mRNA (PMID 37236586)
- [Cadmium Chloride results in increased abundance of Cadmium] which results in decreased expression of RFWD3 mRNA (PMID 37236586)
- [Cadmium Chloride results in increased abundance of Cadmium] which results in decreased expression of RFX4 mRNA (PMID 37236586)
- [Cadmium Chloride results in increased abundance of Cadmium] which results in decreased expression of RFX5 mRNA (PMID 37236586)
- [Cadmium Chloride results in increased abundance of Cadmium] which results in decreased expression of RFXANK mRNA (PMID 28111341)
- [Cadmium Chloride results in increased abundance of Cadmium] which results in decreased expression of RFXAP mRNA (PMID 37236586)
- [Tetradecanoylphorbol Acetate co-treated with [Cadmium Chloride results in increased abundance of Cadmium]] affects the expression of RGCC mRNA (PMID 31904401)
- [Cadmium Chloride results in increased abundance of Cadmium] which results in increased expression of RGR mRNA (PMID 37236586)
- [Cadmium Chloride results in increased abundance of Cadmium] which results in increased expression of RGS19 mRNA (PMID 37236586)
- [Cadmium Chloride results in increased abundance of Cadmium] which results in increased expression of RGS3 mRNA (PMID 37236586)
- [Cadmium Chloride results in increased abundance of Cadmium] which results in increased expression of RGS7BP mRNA (PMID 37236586)
- [Cadmium Chloride results in increased abundance of Cadmium] which affects the expression of RHBDD3 mRNA (PMID 28111341)
- [Cadmium Chloride results in increased abundance of Cadmium] which results in increased expression of RHBDD3 mRNA (PMID 37236586)
- [Cadmium Chloride results in increased abundance of Cadmium] which results in increased expression of RHBDF1 mRNA (PMID 37236586)
- [Cadmium Chloride results in increased abundance of Cadmium] which results in increased expression of RHBDF2 mRNA (PMID 37325564)
- [Cadmium Chloride results in increased abundance of Cadmium] which results in increased expression of RHBDL1 mRNA (PMID 37236586)
- [Cadmium Chloride results in increased abundance of Cadmium] which results in decreased expression of RHOBTB1 mRNA (PMID 37325564)
- [Cadmium Chloride results in increased abundance of Cadmium] which results in increased expression of RHOH mRNA (PMID 37236586)
- [Cadmium Chloride results in increased abundance of Cadmium] which results in decreased expression of RHOQ mRNA (PMID 37236586)
- [Cadmium Chloride results in increased abundance of Cadmium] which results in decreased expression of RHOT1 mRNA (PMID 37236586)
- [Cadmium Chloride results in increased abundance of Cadmium] which results in increased expression of RHOX8 mRNA (PMID 28111341)
- [Cadmium Chloride results in increased abundance of Cadmium] which results in decreased expression of RIAN mRNA (PMID 37325564)
- [Cadmium Chloride results in increased abundance of Cadmium] which results in increased expression of RIAN mRNA (PMID 37236586)
- [Cadmium Chloride results in increased abundance of Cadmium] which results in decreased expression of RIC8B mRNA (PMID 37236586)
- [Cadmium Chloride results in increased abundance of Cadmium] which results in decreased expression of RIF1 mRNA (PMID 37236586)
- [Cadmium Chloride results in increased abundance of Cadmium] which results in increased expression of RIGI mRNA (PMID 37236586)
- [Cadmium Chloride results in increased abundance of Cadmium] which results in decreased expression of RILPL2 mRNA (PMID 37325564)
- [Cadmium Chloride results in increased abundance of Cadmium] which results in decreased expression of RIN3 mRNA (PMID 37236586, 37325564)
- [Cadmium Chloride results in increased abundance of Cadmium] which results in decreased expression of RINT1 mRNA (PMID 37236586)
- [Cadmium Chloride results in increased abundance of Cadmium] which results in increased expression of RIOK2 mRNA (PMID 37236586)
- Cadmium results in increased expression of and results in increased phosphorylation of RIPK1 protein (PMID 35100813)
- necrostatin-1 inhibits the reaction [Cadmium results in increased expression of and results in increased phosphorylation of RIPK1 protein] (PMID 35100813)
- Cadmium results in increased expression of and results in increased phosphorylation of RIPK3 protein (PMID 35100813)
- necrostatin-1 inhibits the reaction [Cadmium results in increased expression of and results in increased phosphorylation of RIPK3 protein] (PMID 35100813)
- [Cadmium Chloride results in increased abundance of Cadmium] which results in decreased expression of RIPOR2 mRNA (PMID 37236586)
- [Cadmium Chloride results in increased abundance of Cadmium] which results in increased expression of RIPOR3 mRNA (PMID 37236586)
- [Cadmium Chloride results in increased abundance of Cadmium] which results in decreased expression of RIPPLY1 mRNA (PMID 37325564)
- [Cadmium Chloride results in increased abundance of Cadmium] which results in increased expression of RIPPLY3 mRNA (PMID 37236586)
- [Cadmium Chloride results in increased abundance of Cadmium] which results in decreased expression of RLIM mRNA (PMID 37236586)
- [Cadmium Chloride results in increased abundance of Cadmium] which results in increased expression of RMDN3 mRNA (PMID 37236586)
- [Cadmium Chloride results in increased abundance of Cadmium] which results in increased expression of RMI1 mRNA (PMID 37236586)
- [Cadmium Chloride results in increased abundance of Cadmium] which results in decreased expression of RMRP mRNA (PMID 37325564)
- [Cadmium Chloride results in increased abundance of Cadmium] which results in increased expression of RN7S2 mRNA (PMID 37236586)
- [Cadmium Chloride results in increased abundance of Cadmium] which results in decreased expression of RN7SK mRNA (PMID 37325564)
- [Cadmium Chloride results in increased abundance of Cadmium] which results in decreased expression of RNASE6 mRNA (PMID 37236586)
- [Cadmium Chloride results in increased abundance of Cadmium] which results in increased expression of RNASE9 mRNA (PMID 28111341)
- [Cadmium Chloride results in increased abundance of Cadmium] which results in decreased expression of RNF103 mRNA (PMID 37236586)
- [Cadmium Chloride results in increased abundance of Cadmium] which results in decreased expression of RNF113A1 mRNA (PMID 37236586)
- [Cadmium Chloride results in increased abundance of Cadmium] which results in increased expression of RNF115 mRNA (PMID 37325564)
- [Cadmium Chloride results in increased abundance of Cadmium] which results in decreased expression of RNF125 mRNA (PMID 37236586)
- [Cadmium Chloride results in increased abundance of Cadmium] which results in decreased expression of RNF126 mRNA (PMID 37236586)
- [Cadmium Chloride results in increased abundance of Cadmium] which results in increased expression of RNF13 mRNA (PMID 37236586)
- [Cadmium Chloride results in increased abundance of Cadmium] which results in increased expression of RNF135 mRNA (PMID 37236586)
- [Cadmium Chloride results in increased abundance of Cadmium] which affects the expression of RNF138 mRNA (PMID 37236586)
- [Cadmium Chloride results in increased abundance of Cadmium] which results in decreased expression of RNF139 mRNA (PMID 37236586)
- [Cadmium Chloride results in increased abundance of Cadmium] which affects the expression of RNF146 mRNA (PMID 28111341)
- [Cadmium Chloride results in increased abundance of Cadmium] which results in decreased expression of RNF149 mRNA (PMID 37236586)
- [Cadmium Chloride results in increased abundance of Cadmium] which results in increased expression of RNF157 mRNA (PMID 37325564)
- [Cadmium Chloride results in increased abundance of Cadmium] which results in increased expression of RNF167 mRNA (PMID 37236586)
- [Cadmium Chloride results in increased abundance of Cadmium] which results in increased expression of RNF169 mRNA (PMID 28111341)
- [Cadmium Chloride results in increased abundance of Cadmium] which results in decreased expression of RNF180 mRNA (PMID 37236586)
- [Cadmium Chloride results in increased abundance of Cadmium] which results in increased expression of RNF187 mRNA (PMID 37236586)
- [Cadmium Chloride results in increased abundance of Cadmium] which results in decreased expression of RNF2 mRNA (PMID 37236586)
- [Cadmium Chloride results in increased abundance of Cadmium] which results in decreased expression of RNF20 mRNA (PMID 37236586)
- [Cadmium Chloride results in increased abundance of Cadmium] which results in increased expression of RNF213 mRNA (PMID 37236586)
- [Cadmium Chloride results in increased abundance of Cadmium] which results in decreased expression of RNF216 mRNA (PMID 37236586)
- [Cadmium Chloride results in increased abundance of Cadmium] which results in decreased expression of RNF217 mRNA (PMID 37236586)
- [Cadmium Chloride results in increased abundance of Cadmium] which results in increased expression of RNF220 mRNA (PMID 28111341)
- [Cadmium Chloride results in increased abundance of Cadmium] which results in increased expression of RNF24 mRNA (PMID 37236586)
- [Cadmium Chloride results in increased abundance of Cadmium] which results in decreased expression of RNF25 mRNA (PMID 37236586)
- [Cadmium Chloride results in increased abundance of Cadmium] which results in increased expression of RNF39 mRNA (PMID 37325564)
- [Cadmium Chloride results in increased abundance of Cadmium] which results in decreased expression of RNF40 mRNA (PMID 37236586)
- [Cadmium Chloride results in increased abundance of Cadmium] which results in increased expression of RNF43 mRNA (PMID 37236586)
- [Cadmium Chloride results in increased abundance of Cadmium] which results in decreased expression of RNFT1 mRNA (PMID 37236586)
- [Cadmium Chloride results in increased abundance of Cadmium] which results in decreased expression of RNGTT mRNA (PMID 28111341)
- [Cadmium Chloride results in increased abundance of Cadmium] which results in increased expression of RNH1 mRNA (PMID 37236586)
- [Cadmium Chloride results in increased abundance of Cadmium] which results in increased expression of RNLS mRNA (PMID 37236586)
- [Cadmium Chloride results in increased abundance of Cadmium] which results in increased expression of RNPEPL1 mRNA (PMID 37236586)
- [Cadmium Chloride results in increased abundance of Cadmium] which results in increased expression of RNU11 mRNA (PMID 37236586)
- [Cadmium Chloride results in increased abundance of Cadmium] which results in increased expression of RNU1A1 mRNA (PMID 37236586)
- [Cadmium Chloride results in increased abundance of Cadmium] which results in increased expression of RNU5G mRNA (PMID 37236586)
- [Cadmium Chloride results in increased abundance of Cadmium] which results in increased expression of RNY3 mRNA (PMID 37236586)
- [Cadmium Chloride results in increased abundance of Cadmium] which results in increased expression of ROBO2 mRNA (PMID 37236586)
- [Cadmium Chloride results in increased abundance of Cadmium] which results in increased expression of ROBO3 mRNA (PMID 36114956)
- [Cadmium Chloride results in increased abundance of Cadmium] which results in increased expression of ROBO4 mRNA (PMID 37236586)
- [Cadmium Chloride results in increased abundance of Cadmium] which results in decreased expression of ROCK1 mRNA (PMID 37236586)
- [Cadmium Chloride results in increased abundance of Cadmium] which results in decreased expression of ROR1 mRNA (PMID 37236586)
- [Cadmium Chloride results in increased abundance of Cadmium] which results in increased expression of ROR1 mRNA (PMID 37325564)
- [Cadmium Chloride results in increased abundance of Cadmium] which affects the expression of RORA mRNA (PMID 37236586)
- [Cadmium Chloride results in increased abundance of Cadmium] which results in increased expression of RORC mRNA (PMID 37236586)
- [Cadmium Chloride results in increased abundance of Cadmium] which results in increased expression of RPAIN mRNA (PMID 37236586)
- [Tetradecanoylphorbol Acetate co-treated with [Cadmium Chloride results in increased abundance of Cadmium]] affects the expression of RPE65 mRNA (PMID 31904401)
- [Cadmium Chloride results in increased abundance of Cadmium] which results in decreased expression of RPF1 mRNA (PMID 37236586)
- [Cadmium Chloride results in increased abundance of Cadmium] which results in increased expression of RPGR mRNA (PMID 37236586)
- [Cadmium Chloride results in increased abundance of Cadmium] which results in decreased expression of RPH3A mRNA (PMID 37325564)
- [Cadmium Chloride results in increased abundance of Cadmium] which results in increased expression of RPL18A mRNA (PMID 37236586)
- [Cadmium Chloride results in increased abundance of Cadmium] which results in decreased expression of RPL19 mRNA (PMID 37236586)
- [Cadmium Chloride results in increased abundance of Cadmium] which affects the expression of RPL22 mRNA (PMID 28111341)
- [Cadmium Chloride results in increased abundance of Cadmium] which results in increased expression of RPL22 mRNA (PMID 37236586)
- [Cadmium Chloride results in increased abundance of Cadmium] which results in decreased expression of RPL22L1 mRNA (PMID 37236586)
- [Cadmium Chloride results in increased abundance of Cadmium] which results in increased expression of RPL26 mRNA (PMID 36114956)
- [Cadmium Chloride results in increased abundance of Cadmium] which results in decreased expression of RPL28 mRNA (PMID 37236586)
- [Cadmium Chloride results in increased abundance of Cadmium] which results in increased expression of RPL28 mRNA (PMID 36114956)
- [Cadmium Chloride results in increased abundance of Cadmium] which results in decreased expression of RPL34 mRNA (PMID 37236586)
- [Cadmium Chloride results in increased abundance of Cadmium] which results in increased expression of RPL34 mRNA (PMID 33387572, 36114956)
- [Cadmium Chloride results in increased abundance of Cadmium] which results in increased expression of RPL34-PS1 mRNA (PMID 33387572)
- [Cadmium Chloride results in increased abundance of Cadmium] which results in increased expression of RPL35 mRNA (PMID 36114956)
- [Cadmium Chloride results in increased abundance of Cadmium] which results in increased expression of RPL36 mRNA (PMID 36114956)
